Reaction: H(+) [side 1] + ADP [side 1] + chloride [side 1] + phosphate [side 1] = ATP [side 1] + chloride [side 2] + H2O [side 1]
Mass and charge balanced. Transport between compartments.
Compounds:
- H(+) (MNXM1; mnx:PROTON), H, charge 1, SMILES [H+]
- ADP (MNXM40333; chebi:456216), C10H12N5O10P2, charge -3, SMILES NC1=NC=NC2=C1N=CN2[C@@H]1O[C@H](COP(=O)([O-])OP(=O)([O-])[O-])[C@@H](O)[C@H]1O
- chloride (MNXM735978; chebi:17996), Cl, charge -1, SMILES [Cl-]
- phosphate (MNXM9; chebi:43474), HO4P, charge -2, SMILES [H]OP(=O)([O-])[O-]
- ATP (MNXM3; chebi:30616), C10H12N5O13P3, charge -4, SMILES NC1=NC=NC2=C1N=CN2[C@@H]1O[C@H](COP(=O)([O-])OP(=O)([O-])OP(=O)([O-])[O-])[C@@H](O)[C@H]1O
- H2O (WATER; mnx:WATER), H2O, charge 0, SMILES [H]O[H]

The same reaction in each source database:
- ModelSEED: H2O [inside] + ATP [inside] + Cl- [outside] = ADP [inside] + Phosphate [inside] + H+ [inside] + Cl- [inside]

Names: Cl--transporting ATPase; 3.6.3.11-RXN.ce; ATP phosphohydrolase (Cl--importing); Cl--motive ATPase; Cl--translocating ATPase
EC numbers: 3.6.3.11 (Deleted entry)
Source identifiers: ModelSEED rxn18355
MetaNetX MNXR174681
